Reaction: sucrose + beta-D-fructose = 1(F)-beta-D-fructosylsucrose + H2O
Mass and charge balanced.
Compounds:
- sucrose (MNXM1104180; chebi:17992), C12H22O11, charge 0, SMILES OC[C@H]1O[C@@](CO)(O[C@H]2O[C@H](CO)[C@@H](O)[C@H](O)[C@H]2O)[C@@H](O)[C@@H]1O
- beta-D-fructose (MNXM1364098; chebi:28645), C6H12O6, charge 0, SMILES OC[C@H]1O[C@](O)(CO)[C@@H](O)[C@@H]1O
- 1(F)-beta-D-fructosylsucrose (MNXM6568; chebi:16885), C18H32O16, charge 0, SMILES OC[C@H]1O[C@@](CO)(OC[C@@]2(O[C@H]3O[C@H](CO)[C@@H](O)[C@H](O)[C@H]3O)O[C@H](CO)[C@@H](O)[C@@H]2O)[C@@H](O)[C@@H]1O
- H2O (WATER; mnx:WATER), H2O, charge 0, SMILES [H]O[H]

The same reaction in each source database:
- ModelSEED: H2O + 1F-beta-D-Fructosylsucrose = Sucrose + beta-D-Fructose

Names: exo-beta-fructosidase; RXN-1841.c.metaexp.BETA-D-FRUCTOSE; beta-D-fructan fructohydrolase; exo-beta-D-fructosidase; fructan beta-fructosidase; fructan exohydrolase; polysaccharide beta-fructofuranosidase; RXN-1841.v.metaexp.BETA-D-FRUCTOSE; RXN-1841.e.maizeexp.BETA-D-FRUCTOSE
EC numbers: 3.2.1.80 (fructan beta-fructosidase)
Source identifiers: ModelSEED rxn37232, ModelSEED rxn37233, ModelSEED rxn38363
MetaNetX MNXR182239
